MNXR132148: reaction in the MetaNetX namespace

Reaction: N-acetyl-D-methionine (MNXM168459) = N-acetyl-L-methionine (MNXM731431)
Mass and charge balanced.
Compounds:
- N-acetyl-D-methionine (MNXM168459; chebi:85220), C7H12NO3S, charge -1, SMILES CSCC[C@@H](NC(C)=O)C(=O)[O-]
- N-acetyl-L-methionine (MNXM731431; chebi:71670), C7H12NO3S, charge -1, SMILES CSCC[C@H](NC(C)=O)C(=O)[O-]
EC numbers: 5.1.1

The same reaction in each source database:
- Rhea 59960: N-acetyl-D-methionine = N-acetyl-L-methionine
- SABIO-RK 13577: N-Acetyl-L-methionine = N-Acetyl-D-methionine
